Curated chemical-gene interactions, Comparative Toxicogenomics Database
Organism: Ameiurus nebulosus

The compound results in decreased activity of protein:
- ACHE (PMID 8714762)

Compound: Dichlorvos (MeSH D004006)
